Caption: A model for Pap1 activation in response to low (0.2 mM) vs. high (1 mM) H2O2 stress.
Paper: A cysteine-sulfinic acid in peroxiredoxin regulates H2O2-sensing by the antioxidant Pap1 pathway. Ana P. Vivancos, et al. Proc Natl Acad Sci U S A. 2005 Jun 21;102(25):8875-8880. PMC1157045, F5
Pathway figure: A model for Pap1 activation in response to low (0.2 mM) vs
